An enzyme

Reaction
* S-adenosyl-L-methionine + pseudouridine1915 in 23S rRNA = S-adenosyl-L-homocysteine + N3-methylpseudouridine1915 in 23S rRNA

Substrates
* S-adenosyl-L-methionine; pseudouridine1915 in 23S rRNA

Products
* S-adenosyl-L-homocysteine; N3-methylpseudouridine1915 in 23S rRNA

The enzyme described above: 23S rRNA (pseudouridine1915-N3)-methyltransferase
EC 2.1.1.177
Class: Transferases > Transferring one-carbon groups > Methyltransferases
Systematic name: S-adenosyl-L-methionine:23S rRNA (pseudouridine1915-N3)-methyltransferase
Also called: YbeA; RlmH; pseudouridine methyltransferase; m3Psi methyltransferase; Psi1915-specific methyltransferase; rRNA large subunit methyltransferase H

Comment
* YbeA does not methylate uridine at position 1915 [1].

Orthologs
* 23S rRNA (pseudouridine1915-N3)-methyltransferase (rlmH, K00783): Arabidopsis AT5G10620; E. coli rlmH

History
* EC 2.1.1.177 created 2010

References
* Ero R et al. Identification of pseudouridine methyltransferase in Escherichia coli. RNA 14:2223-33 (2008) PMID:18755836
* Purta E et al. YbeA is the m3Psi methyltransferase RlmH that targets nucleotide 1915 in 23S rRNA. RNA 14:2234-44 (2008) PMID:18755835
